Cofactor biosynthesis in Methanothermobacter thermautotrophicus (strain ATCC 29096 / DSM 1053 / JCM 10044 / NBRC 100330 / Delta H) (Methanobacterium thermoautotrophicum)

Class: Cofactor biosynthesis

Member: Iron-guanylylpyridinol cofactor biosynthesis protein HcgF, gene hcgF (MTH_1148), UniProt O27216, EC 2.3.1.-
  guanylylpyridinol-AMP + L-cysteinyl-[protein] => S-guanylylpyridinol-L-cysteinyl-[protein] + AMP + H(+) [RHEA:85899]
  Function: Acyltransferase involved in the biosynthesis of the iron-guanylylpyridinol (FeGP) cofactor used by [Fe]-hydrogenase. It catalyzes the transesterification of guanylylpyridinol-AMP produced by HcgE to afford a Cys(HcgF)-S-guanylylpyridinol thioester.
  Evidence for the pathway: by sequence model
Member: Iron-guanylylpyridinol cofactor synthase, gene hcgG (MTH_1137), UniProt O27209
  Function: Probable radical S-adenosyl methionine (SAM) enzyme involved in the biosynthesis of the iron-guanylylpyridinol (FeGP) cofactor used by [Fe]-hydrogenase (By similarity). HcgG contributes to CO ligand formation and completes biosynthesis of the FeGP cofactor (By similarity).
  Evidence for the pathway: by similarity
